Pathway: isopentenyl diphosphate biosynthesis via DXP pathway
Organism: Agathobacter rectalis (strain ATCC 33656 / DSM 3377 / JCM 17463 / KCTC 5835 / VPI 0990) (Eubacterium rectale)

Class: Isoprenoid biosynthesis

Sub-pathway: isopentenyl diphosphate from 1-deoxy-D-xylulose 5-phosphate
Step 1 of 6: 1-deoxy-D-xylulose 5-phosphate reductoisomerase, gene dxr (EUBREC_1767), UniProt C4ZA70, EC 1.1.1.267
  1-deoxy-D-xylulose 5-phosphate + NADPH + H(+) => 2-C-methyl-D-erythritol 4-phosphate + NADP(+) [RHEA:13717]
  Cofactors: Mg(2+), Mn(2+)
  Function: Catalyzes the NADPH-dependent rearrangement and reduction of 1-deoxy-D-xylulose-5-phosphate (DXP) to 2-C-methyl-D-erythritol 4-phosphate (MEP).
  Evidence for the pathway: by sequence model
Step 4 of 6: 2-C-methyl-D-erythritol 2,4-cyclodiphosphate synthase, gene ispF (EUBREC_1445), UniProt C4Z8W9, EC 4.6.1.12
  4-CDP-2-C-methyl-D-erythritol 2-phosphate = 2-C-methyl-D-erythritol 2,4-cyclic diphosphate + CMP [RHEA:23864]
  Cofactors: a divalent metal cation
  Evidence for the pathway: by sequence model
